Organism: Mus musculus
Source: CORUM
Cell line: synaptosomal plasma membrane fractions
Purification: anti bait coimmunoprecipitation
Reference: PMID 15207857

Subunits (6):
- Dlg4 (discs large MAGUK scaffold protein 4): Disks large homolog 4
- Grid2 (glutamate receptor, ionotropic, delta 2): Glutamate receptor ionotropic, delta-2
- Grm1 (glutamate receptor, metabotropic 1): Metabotropic glutamate receptor 1
- Homer1 (homer scaffolding protein 1): Homer protein homolog 1
- Shank1 (SH3 and multiple ankyrin repeat domains 1): SH3 and multiple ankyrin repeat domains protein 1
- Shank2 (SH3 and multiple ankyrin repeat domains 2): SH3 and multiple ankyrin repeat domains protein 2

Complex: GluR delta-2 complex, postsynaptic
The immunoprecipitation experiments with SPM (synaptosomal plasma membrane) fractions of cerebella showed that GluR delta-2 formed the postsynaptic protein complex with Homer and mGluR1 alpha in vivo. The authors suppose that it is likely that GluR delta-2-Shank complex interacted with mGluR1 alpha via Homer. Since Shank1 from mouse was not available in the UniProt database at the time of annotation, the orthologous protein from rat was used.
Functions: ion channel activity; synaptic transmission; synapse assembly
